Organism: Clostridium nexile DSM 1787
Source: RegPrecise 3
Regulator type: RNA regulatory element
Size: 1 genes in 1 operons
Method: comparative genomics reconstruction; positions are relative to the first gene's start codon

Regulated operons:
Operon proS2
  Element: AATATTGGCTGTGAA... at -297 (score 107.3)
  proS2 (CLONEX_03542): Prolyl-tRNA synthetase (EC 6.1.1.15) ## Archaeal type

Regulon: T-box(Pro) regulon
Biological process: Amino acid metabolism
Effector: Pro-tRNA
Regulator family: RF00230
Regulog: T-box(Pro) - Clostridiaceae
